Caption: The intracellular signaling network activated by estrogen regulates gene expression by binding to DNA estrogen-responsive elements (EREs) for proteins including aquaporins, and activates downstream signaling pathways (P13/AKT and MEK-Erk1/2 (MAPK) pathway), promoting cell proliferation and invasiveness.
Paper: Targeting Aquaporins in Novel Therapies for Male and Female Breast and Reproductive Cancers. Sidra Khan, et al. Cells. 2021 Feb;10(2):215. PMC7911300, F3
Pathway figure: Targeting Aquaporins in Novel Therapies for Male and Female Breast and Reproductive Cancers
